MNXR180628: cytochrome P450, CYP711 clan  [SP:A8HNR0_CHLRE]

Reaction: NADH + O2 + Fatty acid = glycolate + NAD(+)
Not balanced or not checked.
Compounds:
- NADH (MNXM10; chebi:57945), C21H27N7O14P2, charge -2, SMILES NC(=O)C1=CN([C@@H]2O[C@H](COP(=O)([O-])OP(=O)([O-])OC[C@H]3O[C@@H](N4C=NC5=C4N=CN=C5N)[C@H](O)[C@@H]3O)[C@@H](O)[C@H]2O)C=CC1
- O2 (MNXM735438; chebi:15379), O2, charge 0, SMILES O=O
- Fatty acid (MNXM739622; seedM:cpd19000), CHO2*, charge 0, SMILES [*]C(=O)O[H]
- glycolate (MNXM222; chebi:29805), C2H3O3, charge -1, SMILES O=C([O-])CO
- NAD(+) (MNXM8; chebi:57540), C21H26N7O14P2, charge -1, SMILES NC(=O)C1=CC=C[N+]([C@@H]2O[C@H](COP(=O)([O-])OP(=O)([O-])OC[C@H]3O[C@@H](N4C=NC5=C4N=CN=C5N)[C@H](O)[C@@H]3O)[C@@H](O)[C@H]2O)=C1

The same reaction in each source database:
- ModelSEED rxn34301 (cytochrome P450, CYP711 clan  [SP:A8HNR0_CHLRE]; R_R01347_c; cytochrome P450, CYP711 clan [SP:A8HNR0_CHLRE]): NADH + O2 + Fatty acid = NAD + omega-Hydroxy fatty acid
